Organism: Streptococcus pyogenes serotype M5 (strain Manfredo)

Member: Beta-ketoacyl-[acyl-carrier-protein] synthase III, gene fabH (SpyM50351), UniProt A2RCX0, EC 2.3.1.180
  malonyl-[ACP] + acetyl-CoA + H(+) = 3-oxobutanoyl-[ACP] + CO2 + CoA [RHEA:12080]
  Location: Cytoplasm
  Evidence for the pathway: by sequence model

Pathway: fatty acid biosynthesis (lipid metabolism) in Streptococcus pyogenes serotype M5 (strain Manfredo).
